# Palmitoyltransferase ZDHHC2 (gene ZDHHC2, UniProt Q9UIJ5, HMDBP12026, locus 8p22); also called Reduced expression associated with metastasis protein, Reduced expression in cancer protein, Zinc finger DHHC domain-containing protein 2, Zinc finger protein 372, Ream, Rec, DHHC-2

Organism: Homo sapiens
EC: 2.3.1.225, 2.3.1.-
Specific function: Palmitoyltransferase specific for GAP43 and DLG4/PSD95 (By similarity).

## Reactions
Palmityl-CoA+protein-cysteine = S-palmitoyl protein + Coenzyme A (experimental data)

## Associated metabolites
Palmityl-CoA; Coenzyme A

## Gene Ontology
Biological process: protein palmitoylation
Cellular component: integral to membrane
Molecular function: metal ion binding; zinc ion binding; palmitoyltransferase activity